Causal activity model. Organism: Mus musculus.

1. activity of Nppa [mutant phenotype: PMID 26536903]
   part of: negative regulation of blood pressure [PMID 26536903]

2. negative regulation of blood pressure
   is causally upstream of cardiac muscle hypertrophy in response to stress [mutant phenotype: PMID 26536903]

Gene products: Nppa

Model: Nppa Pubmed: 26536903 Cailey